CAT2 (SGD:S000004506)
Organism: Saccharomyces cerevisiae S288C
Type: Gene Ontology causal activity model

Annotated activities:
- CAT2 has carnitine O-acetyltransferase activity [mutant phenotype: PMID 8420957]
- CAT2 acts in carnitine metabolic process [mutant phenotype: PMID 11329169]
Other statements:
- CAT2 (located in mitochondrion) [high throughput direct assay: PMID 14576278]
- CAT2 (located in peroxisome) [direct assay: PMID 22375831]